Pathway: glycine biosynthesis
Organism: Methanococcus aeolicus (strain ATCC BAA-1280 / DSM 17508 / OCM 812 / Nankai-3)

Class: Amino-acid biosynthesis

Sub-pathway: glycine from L-serine
Step 1 of 1: Serine hydroxymethyltransferase, gene glyA (Maeo_1046), UniProt A6UVV2, EC 2.1.2.-
  5,10-methylenetetrahydromethanopterin + glycine + H2O = 5,6,7,8-tetrahydromethanopterin + L-serine [RHEA:47104]
  Cofactors: pyridoxal 5'-phosphate
  Location: Cytoplasm
  Function: Catalyzes the reversible interconversion of serine and glycine with tetrahydromethanopterin (H4MPT) serving as the one-carbon carrier. Also exhibits a pteridine-independent aldolase activity toward beta-hydroxyamino acids, producing glycine and aldehydes, via a retro-aldol mechanism.
  Evidence for the pathway: by sequence model
